LINC01340 (Homo sapiens): relations recorded in Comparative Toxicogenomics Database

LINC01340 is affected by Aflatoxin B2 alpha [PMID 30157460]; O-methyleugenol [PMID 32234424]; aflatoxin B1 [PMID 30157460]; benzo[a]pyrene [PMID 30157460, 32234424]; benzo[e]pyrene [PMID 30157460]; methapyrilene [PMID 30157460].